CFHR1 (complement factor H-related 1)
Signalling relations curated in SPIKE. Organism: Homo sapiens.

- Interacts with: APOA1 (IP) [PMID 16189514]; CFH (IP) [PMID 16189514]